Relations of Homo sapiens SETD7 in Comparative Toxicogenomics Database, through Pathway Commons
Pathway Commons computed the links between genes from records about chemicals. Many just mean that two genes share a chemical or a treatment in the cited papers.

SETD7 changes the state of CCNE1 [PMID 25124555]; E2F1 [PMID 25124555]; HDAC2 [PMID 25124555]; TP53 [PMID 15525938, 17646389, 25124555]; TP73 [PMID 25124555].
SETD7 controls expression of CCNE1 [PMID 25124555]; E2F1 [PMID 25124555]; MDM2 [PMID 26317544]; TP73 [PMID 25124555].
SETD7 has its expression controlled by NOG [PMID 27188386].
SETD7 is affected by 17beta-estradiol [PMID 23019147, 31614463]; Arsenic Trioxide [PMID 27829220]; CH-223191 [PMID 28655636]; Lactic Acid [PMID 30851411]; N(alpha)-methyl-L-tryptophan [PMID 31054353]; Resveratrol [PMID 23557933]; aflatoxin B1 [PMID 27153756]; all-trans-retinoic acid [PMID 33167477]; benzo[a]pyrene [PMID 27901495]; berberine [PMID 27311644]; cisplatin [PMID 27594783]; cyclosporin A [PMID 25562108, 27989131]; dorsomorphin [PMID 27188386]; doxorubicin [PMID 25124555, 31545955]; entinostat [PMID 27188386]; ethanol [PMID 35149083]; methylmercury chloride [PMID 28001369]; nickel atom [PMID 24768652, 25583101]; paracetamol [PMID 21420995, 33387578]; phenylmercury acetate [PMID 26272509, 27188386]; sodium arsenite [PMID 32844245]; sunitinib [PMID 31533062]; trichostatin A [PMID 15901671, 24935251, 26272509, 27188386, 28542535]; valproic acid [PMID 15901671, 23179753, 24935251, 26272509, 27188386, 29154799].